A pathway in Bos taurus.

How the pathway is wired:
- High Fat Diet leads to IL1B (dashed line)
- IL1B leads to IL1R1
- IL1R1 leads to [p38/MAPK pathway]
- IL1R1 leads to NFKB1
- IL1R1 leads to [ERK pathway]
- IL1R1 leads to PIK3CA
- ([p38/MAPK pathway], PIK3CA, [ERK pathway], NFKB1) leads to Increased adhesion
- ([p38/MAPK pathway], PIK3CA, [ERK pathway], NFKB1) leads to nucleus
- ([p38/MAPK pathway], PIK3CA, [ERK pathway], NFKB1) leads to Platelets with increased inflammatory and thrombotic transcripts
- F2 leads to F2R
- cell leads to Platelet; White Blood Cell; Adhesion; Aggregation; Heterotypic Aggregate Formation

Also drawn, without a connecting line: (ICAM1, TIMP2, SELENBP1, PLA2G7, TLR1, MYD88, TIMP1, CCR3, FCER1A, IFNG, S100A9, HBEGF, CCL2, TLR2, MMP9, IL1R1); (MMP9, IRAK1, IL18, NLRP3, MYD88, IL1B)

Members (24): IL1R1, F2R, ICAM1, IL1B, TIMP2, SELENBP1, MMP9, PLA2G7, IRAK1, TLR1, IL18, MYD88, TIMP1, CCR3, PIK3CA, NLRP3, FCER1A, F2, IFNG, S100A9, HBEGF, CCL2, TLR2, NFKB1

Pathway name: IL1 and megakaryotyces in obesity
Organism: Bos taurus. WikiPathways WP3160.
This pathway was inferred from Homo sapiens pathway WP2865 with a 96.0% conversion rate.
Classified as: overnutrition; obesity pathway

Schematic of the effects of interleukin (IL)1-beta/IL1R1 on megakaryocyte and platelet function. A high fat diet will cause megakaryocytes to produce platelets with an increase in both inflammatory and thrombotic genes. 
IL1-beta in circulation as a result of increased body weight will bind IL1R1 on megakaryocytes. This interaction leads to the activation of the nuclear factor (NF)kB, PI3K/Akt, and mitogen activated protein kinase (MAPK) (ERK and p38) pathways. As a result, there is an increase in megakarycoyte maturation, including increased adhesion, increases in ploidy, and increases in mRNA production of inflammatory and thrombotic genes. IL1-beta can also bind IL1R1 on platelets and either enhance aggregation induced by agonists or promote adhesion and heterotypic aggregate formation.

Some of the data used to create the pathway was generated in mouse (noted in pathway), however the pathway represents human homologs of those genes.

Linked pathways: p38/MAPK pathway; ERK pathway
Diagram labels: Megakaryocyte; Transcripts increased in mouse data (Human homologs); Transcripts increased in Framingham Heart Study; Active integrins
References:
- Beaulieu LM et al. (2014) Interleukin 1 receptor 1 and interleukin 1Œ≤ regulate megakaryocyte maturation, platelet activation, and transcript profile during inflammation in mice and humans. Arterioscler Thromb Vasc Biol. PMID 24458711